Characterised fungal biosynthetic genes: (-)-sandaracopimaradiene (FunBGCs)

Organism: Apiospora sacchari MPU169

Genes, in cluster order
- AsGGS (BFD45305.1): geranylgeranyl pyrophosphate synthase AsGGS

References: PMID 38590534